enterobactin biosynthetic gene cluster from Pseudomonas sp. J465 (MIBiG BGC0000343)

Organism: Pseudomonas sp. J465 (NCBI taxon 674034)
Biosynthetic class: NRPS, Type I
Locus: GQ370384.1, positions 27847-34054
Annotation: completeness partial, quality questionable.

Compounds
- enterobactin: C30H27N3O15, 669.1442 Da; SMILES C1C(C(=O)OCC(C(=O)OCC(C(=O)O1)NC(=O)C2=C(C(=CC=C2)O)O)NC(=O)C3=C(C(=CC=C3)O)O)NC(=O)C4=C(C(=CC=C4)O)O; bioactivity: siderophore; database ids npatlas:NPA018623, pubchem:34231

Genes, in cluster order
- ACY02012.1: isochorismate synthase. predicted role: biosynthetic, additional; domains EntC
- ACY02013.1: enterobactin synthase subunit E. predicted role: biosynthetic, additional; domain order AMP-binding
- ACY02014.1: isochorismatase. predicted role: biosynthetic, additional; domain order PP-binding
- ACY02015.1: enterobactin synthetase component F. predicted role: biosynthetic; domain order Condensation_Starter - AMP-binding

References: PMID 19710707